Reaction: GMP (MNXM1101285) + Rha-(a1,2)-Rha-(a1,3)-Rha-(a1,3)-Rha-(a1,3)-N-acetylglucosamine pyrophosphorylundecaprenol (MNXM12883) = Rha-(a1,3)-Rha-(a1,3)-Rha-(a1,3)-N-acetylglucosamine pyrophosphorylundecaprenol (MNXM12884) + GDP-alpha-D-rhamnose (MNXM1829)
Not balanced or not checked.
Compounds:
- GMP (MNXM1101285; chebi:58115), C10H12N5O8P, charge -2, SMILES NC1=NC2=C(N=CN2[C@@H]2O[C@H](COP(=O)([O-])[O-])[C@@H](O)[C@H]2O)C(=O)N1
- Rha-(a1,2)-Rha-(a1,3)-Rha-(a1,3)-Rha-(a1,3)-N-acetylglucosamine pyrophosphorylundecaprenol (MNXM12883; seedM:cpd17088)
- Rha-(a1,3)-Rha-(a1,3)-Rha-(a1,3)-N-acetylglucosamine pyrophosphorylundecaprenol (MNXM12884; seedM:cpd17087)
- GDP-alpha-D-rhamnose (MNXM1829; chebi:58224), C16H23N5O15P2, charge -2, SMILES C[C@H]1O[C@H](OP(=O)([O-])OP(=O)([O-])OC[C@H]2O[C@@H](N3C=NC4=C3N=C(N)NC4=O)[C@H](O)[C@@H]2O)[C@@H](O)[C@@H](O)[C@@H]1O

The same reaction in each source database:
- ModelSEED: 2 H+ + GDP-D-rhamnose + Rha-(a1,3)-Rha-(a1,3)-Rha-(a1,3)-N-acetylglucosamine pyrophosphorylundecaprenol = GMP + Rha-(a1,2)-Rha-(a1,3)-Rha-(a1,3)-Rha-(a1,3)-N-acetylglucosamine pyrophosphorylundecaprenol

Names: A-band O-antigen synthesis; RHA4GLCNACPPUNDs

Source identifiers: ModelSEED rxn13901
MetaNetX MNXR137813
